Organism: Oceanobacillus iheyensis (strain DSM 14371 / CIP 107618 / JCM 11309 / KCTC 3954 / HTE831)

Member: Probable tRNA sulfurtransferase, gene thiI (OB2198), UniProt Q8EPB3, EC 2.8.1.4
  [ThiI sulfur-carrier protein]-S-sulfanyl-L-cysteine + a uridine in tRNA + 2 reduced [2Fe-2S]-[ferredoxin] + ATP + H(+) = [ThiI sulfur-carrier protein]-L-cysteine + a 4-thiouridine in tRNA + 2 oxidized [2Fe-2S]-[ferredoxin] + AMP + diphosphate [RHEA:24176]
  [ThiS sulfur-carrier protein]-C-terminal Gly-Gly-AMP + S-sulfanyl-L-cysteinyl-[cysteine desulfurase] + AH2 = [ThiS sulfur-carrier protein]-C-terminal-Gly-aminoethanethioate + L-cysteinyl-[cysteine desulfurase] + A + AMP + 2 H(+) [RHEA:43340]
  Location: Cytoplasm
  Evidence for the pathway: by sequence model

Sub-pathway: 4-methyl-5-(2-phosphoethyl)-thiazole from 5-(2-hydroxyethyl)-4-methylthiazole
Step 1 of 1: Hydroxyethylthiazole kinase 1, gene thiM1 (OB0473), UniProt Q8ESZ2, EC 2.7.1.50
  5-(2-hydroxyethyl)-4-methylthiazole + ATP = 4-methyl-5-(2-phosphooxyethyl)-thiazole + ADP + H(+) [RHEA:24212]
  Cofactors: Mg(2+)
  Evidence for the pathway: by sequence model
Step 1 of 1: Hydroxyethylthiazole kinase 2, gene thiM2 (OB0643), UniProt Q8ESJ1, EC 2.7.1.50
  5-(2-hydroxyethyl)-4-methylthiazole + ATP = 4-methyl-5-(2-phosphooxyethyl)-thiazole + ADP + H(+) [RHEA:24212]
  Cofactors: Mg(2+)
  Function: Catalyzes the phosphorylation of the hydroxyl group of 4-methyl-5-beta-hydroxyethylthiazole (THZ).
  Evidence for the pathway: by sequence model

Sub-pathway: thiamine phosphate from 4-amino-2-methyl-5-diphosphomethylpyrimidine and 4-methyl-5-(2-phosphoethyl)-thiazole
Step 1 of 1: Thiamine-phosphate synthase, gene thiE (OB0472), UniProt Q8ESZ3, EC 2.5.1.3
  2-[(2R,5Z)-2-carboxy-4-methylthiazol-5(2H)-ylidene]ethyl phosphate + 4-amino-2-methyl-5-(diphosphooxymethyl)pyrimidine + 2 H(+) = thiamine phosphate + CO2 + diphosphate [RHEA:47844]
  2-(2-carboxy-4-methylthiazol-5-yl)ethyl phosphate + 4-amino-2-methyl-5-(diphosphooxymethyl)pyrimidine + 2 H(+) = thiamine phosphate + CO2 + diphosphate [RHEA:47848]
  4-methyl-5-(2-phosphooxyethyl)-thiazole + 4-amino-2-methyl-5-(diphosphooxymethyl)pyrimidine + H(+) = thiamine phosphate + diphosphate [RHEA:22328]
  Cofactors: Mg(2+)
  Function: Condenses 4-methyl-5-(beta-hydroxyethyl)thiazole monophosphate (THZ-P) and 2-methyl-4-amino-5-hydroxymethyl pyrimidine pyrophosphate (HMP-PP) to form thiamine monophosphate (TMP).
  Evidence for the pathway: by sequence model

Pathway: thiamine diphosphate biosynthesis (cofactor biosynthesis) in Oceanobacillus iheyensis (strain DSM 14371 / CIP 107618 / JCM 11309 / KCTC 3954 / HTE831).
